Left side:
- heptan-1-ol: CHEBI:43003; formula C7H16O, charge 0; SMILES CCCCCCCO
- NADP(+) [NADP(3−)]: CHEBI:58349; formula C21H25N7O17P3, charge -3; SMILES NC(=O)c1ccc[n+]([C@@H]2O[C@H](COP(=O)([O-])OP(=O)([O-])OC[C@H]3O[C@@H](n4cnc5c(N)ncnc54)[C@H](OP(=O)([O-])[O-])[C@@H]3O)[C@@H](O)[C@H]2O)c1
Right side:
- heptanal: CHEBI:34787; formula C7H14O, charge 0; SMILES CCCCCCC=O
- NADPH [NADPH(4−)]: CHEBI:57783; formula C21H26N7O17P3, charge -4; SMILES NC(=O)C1=CN([C@@H]2O[C@H](COP(=O)([O-])OP(=O)([O-])OC[C@H]3O[C@@H](n4cnc5c(N)ncnc54)[C@H](OP(=O)([O-])[O-])[C@@H]3O)[C@@H](O)[C@H]2O)C=CC1
- H(+) [hydron]: CHEBI:15378; formula H, charge 1; SMILES [H+]
Reaction SMILES (left to right): CCCCCCCO.NC(=O)C1=CC=C[N+]([C@@H]2O[C@H](COP(=O)([O-])OP(=O)([O-])OC[C@H]3O[C@@H](N4C=NC5=C4N=CN=C5N)[C@H](OP(=O)([O-])[O-])[C@@H]3O)[C@@H](O)[C@H]2O)=C1>>CCCCCCC=O.NC(=O)C1=CN([C@@H]2O[C@H](COP(=O)([O-])OP(=O)([O-])OC[C@H]3O[C@@H](N4C=NC5=C4N=CN=C5N)[C@H](OP(=O)([O-])[O-])[C@@H]3O)[C@@H](O)[C@H]2O)C=CC1.[H+]
Status: approved, chemically balanced.

Enzymes curated in Swiss-Prot (2 proteins, 2 organisms):
- Homo sapiens (Human): AKR1B10, Aldo-keto reductase family 1 member B10 (O60218; physiological direction right-to-left; experimental; PMID:36966166)
- Mus musculus (Mouse): Rdh11, Retinol dehydrogenase 11 (Q9QYF1; experimental; PMID:12807874)

Literature: PMID:12807874

These participants make up RHEA:58400: heptan-1-ol + NADP(+) = heptanal + NADPH + H(+)
Gene Ontology function: GO:0008106 alcohol dehydrogenase (NADP+) activity
Specific form of: a medium-chain primary fatty alcohol + NADP(+) = a medium-chain fatty aldehyde + NADPH + H(+) (RHEA:58364)
